Stx3 (syntaxin 3)
Mus musculus, PhosphoSitePlus regulatory sites

Protein type: Cell adhesion; Membrane protein, integral; Vesicle
UniProt: Q64704

Modified sites with a known effect (1):
- T14 phosphorylation: QLKAKQLtQDDDTDE | function: molecular association, regulation; protein conformation | process: exocytosis, induced | protein binding: SNAP-25 (induced) | note: shift to open conformation-regulates neurotransmitter release efficiency | PMID 24680688
